Ligand: Alkal1
Organism: Mus musculus
Protein name: ALK and LTK ligand 1

Receptors in cell-cell communication lists:
1. Alk (ALK tyrosine kinase receptor): listed by CellTalkDB, ConnectomeDB2025; inferred from the human pair; PMID 26630010, 34646012
2. Ltk (Leukocyte tyrosine kinase receptor): listed by ConnectomeDB2025; inferred from the human pair; PMID 26630010, 34646012